IKK activation signaling (through PKC beta and CARMA1:BCL10:MALT1) ( B cell receptor signaling )
Source: INOH, through Pathway Commons. Organism: Homo sapiens.
Genes (8): BCL10, CARD11, IKBKG, MALT1, PRKCB, TRAF6, UBE2N, UBE2V1
The pairs below are inferred automatically from reactions and complexes. Any citations are for those, not for the pair itself. Where INOH names a whole class, such as kinases, every member is listed, tested or not.

Relations between its molecules:
TRAF6 changes the state of IKBKG [PMID 1381359, 8614802, 8638164, 9008162, 9689078, 9744859 and 56 more].
Each of UBE2N, UBE2V1 changes the state of IKBKG [PMID 1381359, 8638164, 9744859, 10094049, 10606001, 10807933 and 31 more]; TRAF6 [PMID 10882101, 11057907, 11460167, 12217523, 12242293, 12620219 and 13 more].
PRKCB controls phosphorylation of CARD11 [PMID 16356855, 17098202].
Found in complexes with one another: BCL10, CARD11, MALT1, TRAF6 [PMID 15125833, 15746428, 17098202, 17478723].
Found in complexes with one another: UBE2N, UBE2V1 [PMID 11057907, 12620219, 12893815, 14681455, 16129784, 16307917 and 1 more].